Toll-like receptor signaling pathway
Transcriptome Analysis of Epithelioma Papulosum Cyprini Cells Infected by Reovirus Isolated from Allogynogenetic Silver Crucian Carp. Cui-Yu Ba, et al. Viruses. 2018 Mar;10(3):135. PMC5869528, F9

Significantly differentially expressed genes identified by KEGG that are involved in Toll-like receptor signaling pathway. Red boxes indicate upregulated DEGs; Green boxes represent downregulated DEGs; (For interpretation of colors used in this figure, please refer to the web version of this article).

Text mining of the figure suggests these Homo sapiens genes: TLR2, RAC1, TOLLIP, TLR6, FADD, TIRAP, LBP, CD14, TAB2, IRAK4, TRAF6, TLR4, CD40, TLR9, CPO, IRF3, TRAF3, TLR3, CTSK
